Pathway: L-methionine biosynthesis via de novo pathway
Organism: Coxiella burnetii (strain CbuK_Q154) (Coxiella burnetii (strain Q154))

Class: Amino-acid biosynthesis

Sub-pathway: L-methionine from L-homocysteine (MetE route)
Step 1 of 1: 5-methyltetrahydropteroyltriglutamate--homocysteine methyltransferase, gene metE (CbuK_2095), UniProt B6J6H8, EC 2.1.1.14
  5-methyltetrahydropteroyltri-L-glutamate + L-homocysteine = tetrahydropteroyltri-L-glutamate + L-methionine [RHEA:21196]
  Cofactors: Zn(2+)
  Function: Catalyzes the transfer of a methyl group from 5-methyltetrahydrofolate to homocysteine resulting in methionine formation.
  Evidence for the pathway: by sequence model
